Organism: Homo sapiens

Ligands in cell-cell communication lists:
1. (-)-Morphine: listed by MetaLinksDB; metabolite binding; score 484
2. 2-Arachidonyl Glycerol ether: listed by MetaLinksDB; metabolite binding; score 205
3. ADM2 (Protein ADM2): listed by NicheNet v1; predicted
4. Acetaldehyde: listed by MetaLinksDB; metabolite binding; score 810
5. Adenosine: listed by MetaLinksDB; metabolite binding; score 491
6. Alfentanil: listed by MetaLinksDB; metabolite binding; score 273
7. Amitriptyline: listed by MetaLinksDB; metabolite binding; score 286
8. Amoxapine: listed by MetaLinksDB; metabolite binding; score 214
9. Amphetamine: listed by MetaLinksDB; metabolite binding; score 429
10. Anandamide: listed by MetaLinksDB; metabolite binding; score 307
11. BDNF (Neurotrophic factor BDNF precursor form): listed by NicheNet v1; predicted
12. Calcium: listed by MetaLinksDB; metabolite inhibition; score 927; score 926; metabolite activation
13. Carvedilol: listed by MetaLinksDB; metabolite binding; score 274
14. Chlorpromazine: listed by MetaLinksDB; metabolite binding; score 267
15. Ciprofloxacin: listed by MetaLinksDB; metabolite binding; score 282
16. Clenbuterol: listed by MetaLinksDB; metabolite binding; score 276
17. Cyclohexylamine: listed by MetaLinksDB; metabolite binding; score 307
18. D-Mannose: listed by MetaLinksDB; metabolite binding; score 957; metabolite inhibition
19. Desipramine: listed by MetaLinksDB; metabolite binding; score 280
20. Dopamine: listed by MetaLinksDB; metabolite binding; score 500; score 507
21. Glycine: listed by MetaLinksDB; metabolite binding; score 390
22. Halothane: listed by MetaLinksDB; metabolite binding; score 800
23. Histamine: listed by MetaLinksDB; metabolite binding; score 443; metabolite activation
24. IL17F (Interleukin-17F): listed by NicheNet v1; predicted
25. Norepinephrine: listed by MetaLinksDB; metabolite binding; score 321
26. Nortriptyline: listed by MetaLinksDB; metabolite binding; score 286
27. Oxymetazoline: listed by MetaLinksDB; metabolite binding; score 270
28. PA(16:0/16:0): listed by MetaLinksDB; metabolite binding; score 794
29. PE(16:0/16:0): listed by MetaLinksDB; metabolite binding; score 794
30. PKD1 (Polycystin-1): listed by NicheNet v1; predicted
31. Palmitaldehyde: listed by MetaLinksDB; metabolite binding; score 800; metabolite inhibition
32. Palmitic acid: listed by MetaLinksDB; metabolite binding; score 974; metabolite inhibition; metabolite activation
33. Polyoxyethylene 40 monostearate: listed by MetaLinksDB; metabolite binding; score 287
34. Prazosin: listed by MetaLinksDB; metabolite binding; score 366
35. Prostaglandin E1: listed by MetaLinksDB; metabolite binding; score 271
36. Prostaglandin E2: listed by MetaLinksDB; metabolite binding; score 309
37. Retinal: listed by MetaLinksDB; metabolite binding; score 997
38. Serotonin: listed by MetaLinksDB; metabolite binding; score 375
39. Sulfate: listed by MetaLinksDB; metabolite binding; score 811
40. TGFB1 (Transforming growth factor beta-1 proprotein): listed by NicheNet v1; predicted
41. Tamsulosin: listed by MetaLinksDB; metabolite binding; score 325
42. Thioproperazine: listed by MetaLinksDB; metabolite binding; score 275
43. Thymidine: listed by MetaLinksDB; metabolite binding; score 292
44. Trazodone: listed by MetaLinksDB; metabolite binding; score 209
45. Trehalose: listed by MetaLinksDB; metabolite binding; score 812
46. Valsartan: listed by MetaLinksDB; metabolite binding; score 417; metabolite activation
47. Vitamin A: listed by MetaLinksDB; metabolite activation; score 929
48. beta-Ionone: listed by MetaLinksDB; metabolite binding; score 906

Receptor: RHO
Protein name: Rhodopsin